Thiamine diphosphate biosynthesis in Burkholderia cenocepacia (strain ATCC BAA-245 / DSM 16553 / LMG 16656 / NCTC 13227 / J2315 / CF5610) (Burkholderia cepacia (strain J2315))

Class: Cofactor biosynthesis

Member: Phosphomethylpyrimidine synthase, gene thiC (BceJ2315_10870), UniProt B4ED40, EC 4.1.99.17
  5-amino-1-(5-phospho-beta-D-ribosyl)imidazole + S-adenosyl-L-methionine = 4-amino-2-methyl-5-(phosphooxymethyl)pyrimidine + CO + 5'-deoxyadenosine + formate + L-methionine + 3 H(+) [RHEA:24840]
  Cofactors: [4Fe-4S] cluster
  Function: Catalyzes the synthesis of the hydroxymethylpyrimidine phosphate (HMP-P) moiety of thiamine from aminoimidazole ribotide (AIR) in a radical S-adenosyl-L-methionine (SAM)-dependent reaction.
  Evidence for the pathway: by sequence model
